An enzyme

## Reaction
* Cleavage of only the single bond Ala14!Leu in the insulin B chain, Ser12!Leu in the A chain, and Ile!Gly, Pro!Ala, and Ser!Trp in melittin

Name of this enzyme: horrilysin
EC 3.4.24.47
Class: Hydrolases > Acting on peptide bonds (peptidases) > Metalloendopeptidases
Also called: Crotalus horridus metalloendopeptidase; hemorrhagic proteinase IV; Crotalus horridus horridus venom hemorrhagic proteinase

## Comment
* A 56 kDa hemorrhagic endopeptidase from the venom of the timber rattlesnake (Crotalus horridus horridus) that cleaves basement membrane, hide powder and fibrinogen.

## History
* EC 3.4.24.47 created 1992

## References
* Civello DJ et al. Isolation and characterization of a hemorrhagic proteinase from timber rattlesnake venom. Biochemistry 22:749-55 (1983) PMID:6340728
* Civello DJ et al. Substrate specificity of a hemorrhagic proteinase from timber rattlesnake venom. Biochemistry 22:755-62 (1983) PMID:6340729
